SHOC2: innate immunity interactions
Curated in InnateDB. Organism: Homo sapiens.

- APP interacts with SHOC2 (physical association). protein array, PMID 21832049
- Complex of 3 interactors (physical association). anti tag coimmunoprecipitation, kidney cell line, PMID 10783161
- RAF1 physically interacts with SHOC2 (physical interaction). anti tag coimmunoprecipitation, kidney cell line, PMID 16301319; anti tag coimmunoprecipitation, kidney cell line, PMID 10783161
- SHOC2 physically interacts with HRAS (physical interaction). two hybrid, PMID 10783161; anti tag coimmunoprecipitation, kidney cell line, PMID 10783161; anti tag coimmunoprecipitation, kidney cell line, PMID 16301319; pull down, PMID 10783161
- SHOC2 physically interacts with KRAS (physical interaction). two hybrid, PMID 10783161